Pathway figure: Proposed primary glyphosate degradation pathway in Paenibacillus ottowii NPDY10 based on metabolite detection
Paper: Dual beneficial activities of Paenibacillus ottowii NPDY10: glyphosate degradation, modulation of soil microbial communities, and antagonism against phytopathogenic fungi. Yun Deng, et al. Microb Cell Fact. 2026;25(NA). PMC13141297, F4

Caption: Proposed primary glyphosate degradation pathway in Paenibacillus ottowii NPDY10 based on metabolite detection. Dashed arrow indicates a pathway not supported by detected metabolites in this study
